SBML model, repository sybila/biodivine-boolean-models: Regan2022 - Mechanosensitive EMT model with autocrine TGFbeta signaling (part 2 of 3)

Publication: PMID 36968076

This model is an expansion of the Regan2022 - Mechanosensitive EMT model (MODEL2208050001); it includes a TGFβ signaling module and autocrine signaling in mesenchymal cells. The expanded 150-node (630 link) modular model undergoes EMT triggered by biomechanical and growth signaling crosstalk, or by TGFβ. As its predecessor, this model also reproduces the ability of the core EMT transcriptional network to maintain distinct epithelial, hybrid E/M and mesenchymal states, as well as EMT driven by mitogens such as EGF on stiff ECM. We also reproduce the observed lack of stepwise MET, in that our model's dynamics does not pass through the hybrid E/M state during MET. We show that in the absence of strong autocrine signals such as TGFβ (not included in this version), cells cannot maintain their mesenchymal state in the absence of mitogens, on softer matrices, or at high cell density. In contrast, potent autocrine signaling can stabilize the mesenchymal state in all but very dense monolayers on soft ECM. This expanded model also reproduces the inhibitory effects of TGFβ on proliferation and anoikis resistance in mesenchymal cells, as well as its ability to trigger apoptosis on soft ECM vs. EMT on stiff matrices. The model offers several experimentally testable predictions related to the effect of neighbors on partial vs. full EMT, the tug of war between mitosis and the maintenance of migratory hybrid E/M states, as well as cell cycle defects in dynamic, heterogeneous populations of epithelial, hybrid E/M and mesenchymal cells.

- SMAD2_3_4: level 1 if SPRY2 = 0 and YAP = 0 and ApicalBasal_Pol = 0 and TGF_bRII = 1 and TGF_bRI = 1 or SPRY2 = 0 and YAP = 1 and TAZ = 0 and ApicalBasal_Pol = 0 and TGF_bRII = 1 and TGF_bRI = 1 or SPRY2 = 0 and YAP = 1 and TAZ = 1 and TGF_bRII = 1 and TGF_bRI = 1; otherwise 0
   inputs: SPRY2 (inhibits), YAP (activates), TAZ (activates), ApicalBasal_Pol (inhibits), TGF_bRII (activates), TGF_bRI (activates)
- HMGA2: level 1 if SMAD2_3_4 = 1; otherwise 0
   inputs: SMAD2_3_4 (activates)
- ILK_Rictor: level 1 if ILK = 1 and TGF_bRII = 1 and TGF_bRI = 1; otherwise 0
   inputs: ILK (activates), TGF_bRII (activates), TGF_bRI (activates)
- p15: level 1 if FoxO3 = 0 and FoxO1 = 0 and SMAD2_3_4 = 1 and Myc = 0 or FoxO3 = 0 and FoxO1 = 1 and Myc = 0 or FoxO3 = 1 and Myc = 0; otherwise 0
   inputs: FoxO3 (activates), FoxO1 (activates), SMAD2_3_4 (activates), Myc (inhibits)
- DUSP4: level 1 if SMAD2_3_4 = 1; otherwise 0
   inputs: SMAD2_3_4 (activates)
- Runx1: level 1 if SMAD2_3_4 = 1; otherwise 0
   inputs: SMAD2_3_4 (activates)
- SNAI1: level 1 if GSK3 = 0 and PAK1 = 0 and NfkB = 0 and HMGA2 = 0 and miR_34 = 0 and ZEB1_H = 1 and ZEB1 = 1 or GSK3 = 0 and PAK1 = 0 and NfkB = 0 and HMGA2 = 1 and ZEB1_H = 1 and ZEB1 = 1 or GSK3 = 0 and PAK1 = 0 and NfkB = 1 and ZEB1_H = 0 and ZEB1 = 1 or GSK3 = 0 and PAK1 = 0 and NfkB = 1 and ZEB1_H = 1 or GSK3 = 0 and PAK1 = 1 or GSK3 = 1 and PAK1 = 0 and NfkB = 0 and HMGA2 = 1 and ZEB1_H = 1 and ZEB1 = 1 or GSK3 = 1 and PAK1 = 0 and NfkB = 1 and miR_34 = 0 and ZEB1_H = 0 and ZEB1 = 1 or GSK3 = 1 and PAK1 = 0 and NfkB = 1 and miR_34 = 0 and ZEB1_H = 1 or GSK3 = 1 and PAK1 = 0 and NfkB = 1 and miR_34 = 1 and ZEB1_H = 1 and ZEB1 = 1 or GSK3 = 1 and PAK1 = 1 and NfkB = 0 and miR_34 = 0 and ZEB1_H = 0 and ZEB1 = 1 or GSK3 = 1 and PAK1 = 1 and NfkB = 0 and miR_34 = 0 and ZEB1_H = 1 or GSK3 = 1 and PAK1 = 1 and NfkB = 0 and miR_34 = 1 and ZEB1_H = 1 and ZEB1 = 1 or GSK3 = 1 and PAK1 = 1 and NfkB = 1; otherwise 0
   inputs: GSK3 (inhibits), PAK1 (activates), NfkB (activates), HMGA2 (activates), miR_34 (inhibits), ZEB1_H (activates), ZEB1 (activates)
- LEF1: level 1 if NfkB = 0 and SMAD2_3_4 = 0 and miR_200 = 0 and ZEB1_H = 0 and ZEB1 = 1 or NfkB = 0 and SMAD2_3_4 = 0 and miR_200 = 0 and ZEB1_H = 1 or NfkB = 0 and SMAD2_3_4 = 0 and miR_200 = 1 and ZEB1_H = 1 or NfkB = 0 and SMAD2_3_4 = 1 or NfkB = 1; otherwise 0
   inputs: NfkB (activates), SMAD2_3_4 (activates), miR_200 (inhibits), ZEB1_H (activates), ZEB1 (activates)
- SNAI2: level 1 if N_bcatenin = 0 and SMAD2_3_4 = 0 and LEF1 = 0 and SNAI2 = 1 and Twist = 1 or N_bcatenin = 0 and SMAD2_3_4 = 0 and LEF1 = 1 and SNAI2 = 0 and Twist = 1 and N_bcatenin_H = 1 or N_bcatenin = 0 and SMAD2_3_4 = 0 and LEF1 = 1 and SNAI2 = 1 and Twist = 1 or N_bcatenin = 0 and SMAD2_3_4 = 1 and HMGA2 = 0 and LEF1 = 0 and SNAI2 = 1 and Twist = 1 or N_bcatenin = 0 and SMAD2_3_4 = 1 and HMGA2 = 0 and LEF1 = 1 and SNAI2 = 0 and Twist = 1 and N_bcatenin_H = 1 or N_bcatenin = 0 and SMAD2_3_4 = 1 and HMGA2 = 0 and LEF1 = 1 and SNAI2 = 1 and Twist = 1 or N_bcatenin = 0 and SMAD2_3_4 = 1 and HMGA2 = 1 or N_bcatenin = 1 and SMAD2_3_4 = 0 and Twist = 1 or N_bcatenin = 1 and SMAD2_3_4 = 1 and HMGA2 = 0 and Twist = 1 or N_bcatenin = 1 and SMAD2_3_4 = 1 and HMGA2 = 1; otherwise 0
   inputs: N_bcatenin (activates), SMAD2_3_4 (activates), HMGA2 (activates), LEF1 (activates), SNAI2 (activates), Twist (activates), N_bcatenin_H (activates)
- Twist: level 1 if NfkB = 0 and HMGA2 = 0 and SNAI1 = 1 and miR_34 = 0 and Casp3 = 0 or NfkB = 0 and HMGA2 = 1 and Casp3 = 0 or NfkB = 1 and HMGA2 = 0 and SNAI1 = 1 and Casp3 = 0 or NfkB = 1 and HMGA2 = 1 and Casp3 = 0; otherwise 0
   inputs: NfkB (activates), HMGA2 (activates), SNAI1 (activates), miR_34 (inhibits), Casp3 (inhibits)
- miR_34: level 1 if SNAI1 = 0 or SNAI1 = 1 and ZEB1_H = 0 and ZEB1 = 0; otherwise 0
   inputs: SNAI1 (inhibits), ZEB1_H (inhibits), ZEB1 (inhibits)
- miR_200: level 1 if c_Myb = 0 and SNAI1 = 0 or c_Myb = 0 and SNAI1 = 1 and Twist = 0 or c_Myb = 0 and SNAI1 = 1 and Twist = 1 and miR_200 = 0 and ZEB1_H = 0 and ZEB1 = 0 or c_Myb = 0 and SNAI1 = 1 and Twist = 1 and miR_200 = 0 and ZEB1_H = 0 and ZEB1 = 1 and p21 = 1 or c_Myb = 0 and SNAI1 = 1 and Twist = 1 and miR_200 = 0 and ZEB1_H = 1 and p21 = 1 or c_Myb = 0 and SNAI1 = 1 and Twist = 1 and miR_200 = 1 and ZEB1_H = 0 or c_Myb = 0 and SNAI1 = 1 and Twist = 1 and miR_200 = 1 and ZEB1_H = 1 and p21 = 1 or c_Myb = 1 and SNAI1 = 0 or c_Myb = 1 and SNAI1 = 1 and Twist = 0 or c_Myb = 1 and SNAI1 = 1 and Twist = 1 and ZEB1_H = 0 or c_Myb = 1 and SNAI1 = 1 and Twist = 1 and ZEB1_H = 1 and p21 = 1; otherwise 0
   inputs: c_Myb (activates), SNAI1 (inhibits), Twist (inhibits), miR_200 (activates), ZEB1_H (inhibits), ZEB1 (inhibits), p21 (activates)
- ZEB1_H: level 1 if LEF1 = 1 and SNAI2 = 0 and miR_200 = 0 and ZEB1 = 1 and N_bcatenin_H = 1 or LEF1 = 1 and SNAI2 = 1 and ZEB1 = 1 and N_bcatenin_H = 1; otherwise 0
   inputs: LEF1 (activates), SNAI2 (activates), miR_200 (inhibits), ZEB1 (activates), N_bcatenin_H (activates)
- ZEB1: level 1 if SNAI2 = 0 and miR_200 = 0 and b_catenin_TCF4 = 1 or SNAI2 = 1; otherwise 0
   inputs: SNAI2 (activates), miR_200 (inhibits), b_catenin_TCF4 (activates)
- N_bcatenin_H: level 1 if GSK3 = 0 and J_acatenin = 0 and N_bcatenin = 1 and miR_34 = 0 or GSK3 = 0 and J_acatenin = 1 and N_bcatenin = 1 and SMAD2_3_4 = 1 and miR_34 = 0 or GSK3 = 1 and J_acatenin = 0 and N_bcatenin = 1 and miR_34 = 0 and miR_200 = 0 and CyclinE = 0 and CyclinA = 0 or GSK3 = 1 and J_acatenin = 1 and N_bcatenin = 1 and SMAD2_3_4 = 1 and miR_34 = 0 and miR_200 = 0 and CyclinE = 0 and CyclinA = 0; otherwise 0
   inputs: GSK3 (inhibits), J_acatenin (inhibits), N_bcatenin (activates), SMAD2_3_4 (activates), miR_34 (inhibits), miR_200 (inhibits), CyclinE (inhibits), CyclinA (inhibits)
- Ecadherin_mRNA: level 1 if MCRIP1 = 0 and SNAI1 = 0 or MCRIP1 = 0 and SNAI1 = 1 and SNAI2 = 0 or MCRIP1 = 0 and SNAI1 = 1 and SNAI2 = 1 and Twist = 0 or MCRIP1 = 0 and SNAI1 = 1 and SNAI2 = 1 and Twist = 1 and ZEB1_H = 0 or MCRIP1 = 0 and SNAI1 = 1 and SNAI2 = 1 and Twist = 1 and ZEB1_H = 1 and ZEB1 = 0 or MCRIP1 = 1; otherwise 0
   inputs: MCRIP1 (activates), SNAI1 (inhibits), SNAI2 (inhibits), Twist (inhibits), ZEB1_H (inhibits), ZEB1 (inhibits)
- b_catenin_TCF4: level 1 if SNAI1 = 1 and SNAI2 = 1 and N_bcatenin_H = 1; otherwise 0
   inputs: SNAI1 (activates), SNAI2 (activates), N_bcatenin_H (activates)
- TGFb_secr: level 1 if miR_200 = 0 and b_catenin_TCF4 = 1; otherwise 0
   inputs: miR_200 (inhibits), b_catenin_TCF4 (activates)
- p21: level 1 if p21_mRNA = 1 and CyclinE = 0 and Casp3 = 0; otherwise 0
   inputs: p21_mRNA (activates), CyclinE (inhibits), Casp3 (inhibits)
- pRB: level 1 if p27Kip1 = 0 and CyclinD1 = 0 and CyclinE = 0 and CyclinA = 0 and Casp3 = 0 or p27Kip1 = 1 and CyclinD1 = 0 and CyclinA = 0 and Casp3 = 0; otherwise 0
   inputs: p27Kip1 (activates), CyclinD1 (inhibits), CyclinE (inhibits), CyclinA (inhibits), Casp3 (inhibits)
- p27Kip1: level 1 if FoxO3 = 0 and FoxO1 = 0 and Necl5 = 0 and CyclinD1 = 0 and CyclinA = 0 and CyclinB = 0 and Casp3 = 0 or FoxO3 = 0 and FoxO1 = 0 and Necl5 = 0 and CyclinD1 = 0 and CyclinA = 0 and CyclinB = 1 and Cdk1 = 0 and Casp3 = 0 or FoxO3 = 0 and FoxO1 = 0 and Necl5 = 1 and CyclinD1 = 0 and CyclinE = 0 and CyclinA = 0 and CyclinB = 0 and Casp3 = 0 or FoxO3 = 0 and FoxO1 = 0 and Necl5 = 1 and CyclinD1 = 0 and CyclinE = 0 and CyclinA = 0 and CyclinB = 1 and Cdk1 = 0 and Casp3 = 0 or FoxO3 = 0 and FoxO1 = 1 and Necl5 = 0 and CyclinD1 = 0 and CyclinE = 0 and CyclinB = 0 and Casp3 = 0 or FoxO3 = 0 and FoxO1 = 1 and Necl5 = 0 and CyclinD1 = 0 and CyclinE = 0 and CyclinB = 1 and Cdk1 = 0 and Casp3 = 0 or FoxO3 = 0 and FoxO1 = 1 and Necl5 = 0 and CyclinD1 = 0 and CyclinE = 1 and CyclinA = 0 and CyclinB = 0 and Casp3 = 0 or FoxO3 = 0 and FoxO1 = 1 and Necl5 = 0 and CyclinD1 = 0 and CyclinE = 1 and CyclinA = 0 and CyclinB = 1 and Cdk1 = 0 and Casp3 = 0 or FoxO3 = 0 and FoxO1 = 1 and Necl5 = 1 and CyclinD1 = 0 and CyclinA = 0 and CyclinB = 0 and Casp3 = 0 or FoxO3 = 0 and FoxO1 = 1 and Necl5 = 1 and CyclinD1 = 0 and CyclinA = 0 and CyclinB = 1 and Cdk1 = 0 and Casp3 = 0 or FoxO3 = 1 and FoxO1 = 0 and Necl5 = 0 and CyclinD1 = 0 and CyclinE = 0 and CyclinB = 0 and Casp3 = 0 or FoxO3 = 1 and FoxO1 = 0 and Necl5 = 0 and CyclinD1 = 0 and CyclinE = 0 and CyclinB = 1 and Cdk1 = 0 and Casp3 = 0 or FoxO3 = 1 and FoxO1 = 0 and Necl5 = 0 and CyclinD1 = 0 and CyclinE = 1 and CyclinA = 0 and CyclinB = 0 and Casp3 = 0 or FoxO3 = 1 and FoxO1 = 0 and Necl5 = 0 and CyclinD1 = 0 and CyclinE = 1 and CyclinA = 0 and CyclinB = 1 and Cdk1 = 0 and Casp3 = 0 or FoxO3 = 1 and FoxO1 = 0 and Necl5 = 1 and CyclinD1 = 0 and CyclinA = 0 and CyclinB = 0 and Casp3 = 0 or FoxO3 = 1 and FoxO1 = 0 and Necl5 = 1 and CyclinD1 = 0 and CyclinA = 0 and CyclinB = 1 and Cdk1 = 0 and Casp3 = 0 or FoxO3 = 1 and FoxO1 = 1 and Necl5 = 0 and CyclinD1 = 0 and CyclinB = 0 and Casp3 = 0 or FoxO3 = 1 and FoxO1 = 1 and Necl5 = 0 and CyclinD1 = 0 and CyclinB = 1 and Cdk1 = 0 and Casp3 = 0 or FoxO3 = 1 and FoxO1 = 1 and Necl5 = 1 and CyclinD1 = 0 and CyclinE = 0 and CyclinB = 0 and Casp3 = 0 or FoxO3 = 1 and FoxO1 = 1 and Necl5 = 1 and CyclinD1 = 0 and CyclinE = 0 and CyclinB = 1 and Cdk1 = 0 and Casp3 = 0 or FoxO3 = 1 and FoxO1 = 1 and Necl5 = 1 and CyclinD1 = 0 and CyclinE = 1 and CyclinA = 0 and CyclinB = 0 and Casp3 = 0 or FoxO3 = 1 and FoxO1 = 1 and Necl5 = 1 and CyclinD1 = 0 and CyclinE = 1 and CyclinA = 0 and CyclinB = 1 and Cdk1 = 0 and Casp3 = 0; otherwise 0
   inputs: FoxO3 (activates), FoxO1 (activates), Necl5 (inhibits), CyclinD1 (inhibits), CyclinE (inhibits), CyclinA (inhibits), CyclinB (inhibits), Cdk1 (inhibits), Casp3 (inhibits)
- Myc: level 1 if ERK = 0 and eIF4E = 0 and GSK3 = 0 and pRB = 0 and E2F1 = 1 or ERK = 0 and eIF4E = 1 and GSK3 = 0 and YAP = 0 and pRB = 0 and E2F1 = 1 or ERK = 0 and eIF4E = 1 and GSK3 = 0 and YAP = 1 and SMAD2_3_4 = 0 or ERK = 0 and eIF4E = 1 and GSK3 = 0 and YAP = 1 and SMAD2_3_4 = 1 and pRB = 0 and E2F1 = 1 or ERK = 0 and eIF4E = 1 and GSK3 = 1 and pRB = 0 and E2F1 = 1 or ERK = 1 and eIF4E = 0 and YAP = 0 and pRB = 0 and E2F1 = 1 or ERK = 1 and eIF4E = 0 and YAP = 1 and SMAD2_3_4 = 0 or ERK = 1 and eIF4E = 0 and YAP = 1 and SMAD2_3_4 = 1 and pRB = 0 and E2F1 = 1 or ERK = 1 and eIF4E = 1 and GSK3 = 0 or ERK = 1 and eIF4E = 1 and GSK3 = 1 and YAP = 0 and pRB = 0 and E2F1 = 1 or ERK = 1 and eIF4E = 1 and GSK3 = 1 and YAP = 1 and SMAD2_3_4 = 0 or ERK = 1 and eIF4E = 1 and GSK3 = 1 and YAP = 1 and SMAD2_3_4 = 1 and pRB = 0 and E2F1 = 1; otherwise 0
   inputs: ERK (activates), eIF4E (activates), GSK3 (inhibits), YAP (activates), SMAD2_3_4 (inhibits), pRB (inhibits), E2F1 (activates)
- CyclinD1: level 1 if GSK3 = 0 and YAP = 0 and p15 = 0 and p21 = 0 and Myc = 1 and E2F1 = 1 and CHK1 = 0 or GSK3 = 0 and YAP = 0 and p15 = 0 and p21 = 1 and pRB = 0 and Myc = 1 and E2F1 = 1 and CHK1 = 0 or GSK3 = 0 and YAP = 1 and p15 = 0 and p21 = 0 and Myc = 0 and E2F1 = 1 and CHK1 = 0 or GSK3 = 0 and YAP = 1 and p15 = 0 and p21 = 0 and Myc = 1 and CHK1 = 0 or GSK3 = 0 and YAP = 1 and p15 = 0 and p21 = 1 and pRB = 0 and Myc = 0 and CyclinD1 = 1 and E2F1 = 1 and CHK1 = 0 or GSK3 = 0 and YAP = 1 and p15 = 0 and p21 = 1 and pRB = 0 and Myc = 1 and E2F1 = 1 and CHK1 = 0 or GSK3 = 1 and YAP = 0 and p15 = 0 and p21 = 0 and Myc = 1 and E2F1 = 1 and CHK1 = 0 or GSK3 = 1 and YAP = 0 and p15 = 0 and p21 = 1 and pRB = 0 and Myc = 1 and CyclinD1 = 1 and E2F1 = 1 and CHK1 = 0 or GSK3 = 1 and YAP = 1 and p15 = 0 and p21 = 0 and Myc = 0 and CyclinD1 = 1 and E2F1 = 1 and CHK1 = 0 or GSK3 = 1 and YAP = 1 and p15 = 0 and p21 = 0 and Myc = 1 and CyclinD1 = 0 and E2F1 = 1 and CHK1 = 0 or GSK3 = 1 and YAP = 1 and p15 = 0 and p21 = 0 and Myc = 1 and CyclinD1 = 1 and CHK1 = 0 or GSK3 = 1 and YAP = 1 and p15 = 0 and p21 = 1 and pRB = 0 and Myc = 1 and CyclinD1 = 1 and E2F1 = 1 and CHK1 = 0; otherwise 0
   inputs: GSK3 (inhibits), YAP (activates), p15 (inhibits), p21 (inhibits), pRB (inhibits), Myc (activates), CyclinD1 (activates), E2F1 (activates), CHK1 (inhibits)
- E2F1: level 1 if YAP = 0 and pRB = 0 and Myc = 1 and E2F1 = 1 and CyclinA = 0 and CAD = 0 or YAP = 1 and pRB = 0 and Myc = 0 and E2F1 = 1 and CyclinA = 0 and CAD = 0 or YAP = 1 and pRB = 0 and Myc = 1 and CyclinA = 0 and CAD = 0; otherwise 0
   inputs: YAP (activates), pRB (inhibits), Myc (activates), E2F1 (activates), CyclinA (inhibits), CAD (inhibits)
- CyclinE: level 1 if pRB = 0 and p27Kip1 = 0 and E2F1 = 1 and Cdc6 = 1 and Pre_RC = 1 and CHK1 = 0 and Casp3 = 0; otherwise 0
   inputs: pRB (inhibits), p27Kip1 (inhibits), E2F1 (activates), Cdc6 (activates), Pre_RC (activates), CHK1 (inhibits), Casp3 (inhibits)
- ORC: level 1 if E2F1 = 0 and Cdc6 = 1 and Cdt1 = 1 and Pre_RC = 1 or E2F1 = 1; otherwise 0
   inputs: E2F1 (activates), Cdc6 (activates), Cdt1 (activates), Pre_RC (activates)
- Cdc6: level 1 if E2F1 = 0 and ORC = 1 and Cdc6 = 1 and Cdt1 = 1 and Pre_RC = 1 and CyclinA = 0 and Casp3 = 0 or E2F1 = 0 and ORC = 1 and Cdc6 = 1 and Cdt1 = 1 and Pre_RC = 1 and CyclinA = 1 and f4N_DNA = 0 and Casp3 = 0 or E2F1 = 1 and ORC = 1 and Cdc6 = 0 and Plk1 = 0 and CyclinA = 0 and Casp3 = 0 or E2F1 = 1 and ORC = 1 and Cdc6 = 0 and Plk1 = 0 and CyclinA = 1 and f4N_DNA = 0 and Casp3 = 0 or E2F1 = 1 and ORC = 1 and Cdc6 = 1 and Cdt1 = 0 and Plk1 = 0 and CyclinA = 0 and Casp3 = 0 or E2F1 = 1 and ORC = 1 and Cdc6 = 1 and Cdt1 = 0 and Plk1 = 0 and CyclinA = 1 and f4N_DNA = 0 and Casp3 = 0 or E2F1 = 1 and ORC = 1 and Cdc6 = 1 and Cdt1 = 1 and Pre_RC = 0 and Plk1 = 0 and CyclinA = 0 and Casp3 = 0 or E2F1 = 1 and ORC = 1 and Cdc6 = 1 and Cdt1 = 1 and Pre_RC = 0 and Plk1 = 0 and CyclinA = 1 and f4N_DNA = 0 and Casp3 = 0 or E2F1 = 1 and ORC = 1 and Cdc6 = 1 and Cdt1 = 1 and Pre_RC = 1 and CyclinA = 0 and Casp3 = 0 or E2F1 = 1 and ORC = 1 and Cdc6 = 1 and Cdt1 = 1 and Pre_RC = 1 and CyclinA = 1 and f4N_DNA = 0 and Casp3 = 0; otherwise 0
   inputs: E2F1 (activates), ORC (activates), Cdc6 (activates), Cdt1 (activates), Pre_RC (activates), Plk1 (inhibits), CyclinA (inhibits), f4N_DNA (inhibits), Casp3 (inhibits)
- Cdt1: level 1 if pRB = 0 and Myc = 0 and E2F1 = 1 and CyclinE = 0 and ORC = 1 and Cdc6 = 1 and geminin = 0 or pRB = 0 and Myc = 0 and E2F1 = 1 and CyclinE = 1 and ORC = 1 and Cdc6 = 1 and geminin = 0 and Cdc25A = 0 or pRB = 0 and Myc = 0 and E2F1 = 1 and CyclinE = 1 and ORC = 1 and Cdc6 = 1 and geminin = 0 and Cdc25A = 1 and CyclinA = 0 or pRB = 0 and Myc = 1 and E2F1 = 0 and CyclinE = 0 and ORC = 1 and Cdc6 = 1 and Pre_RC = 1 and geminin = 0 or pRB = 0 and Myc = 1 and E2F1 = 0 and CyclinE = 1 and ORC = 1 and Cdc6 = 1 and Pre_RC = 1 and geminin = 0 and Cdc25A = 0 or pRB = 0 and Myc = 1 and E2F1 = 0 and CyclinE = 1 and ORC = 1 and Cdc6 = 1 and Pre_RC = 1 and geminin = 0 and Cdc25A = 1 and CyclinA = 0 or pRB = 0 and Myc = 1 and E2F1 = 1 and CyclinE = 0 and ORC = 1 and Cdc6 = 1 and geminin = 0 or pRB = 0 and Myc = 1 and E2F1 = 1 and CyclinE = 1 and ORC = 1 and Cdc6 = 1 and geminin = 0 and Cdc25A = 0 or pRB = 0 and Myc = 1 and E2F1 = 1 and CyclinE = 1 and ORC = 1 and Cdc6 = 1 and geminin = 0 and Cdc25A = 1 and CyclinA = 0 or pRB = 1 and Myc = 0 and E2F1 = 1 and CyclinE = 0 and ORC = 1 and Cdc6 = 1 and Pre_RC = 1 and geminin = 0 or pRB = 1 and Myc = 0 and E2F1 = 1 and CyclinE = 1 and ORC = 1 and Cdc6 = 1 and Pre_RC = 1 and geminin = 0 and Cdc25A = 0 or pRB = 1 and Myc = 0 and E2F1 = 1 and CyclinE = 1 and ORC = 1 and Cdc6 = 1 and Pre_RC = 1 and geminin = 0 and Cdc25A = 1 and CyclinA = 0 or pRB = 1 and Myc = 1 and E2F1 = 0 and CyclinE = 0 and ORC = 1 and Cdc6 = 1 and Pre_RC = 1 and geminin = 0 or pRB = 1 and Myc = 1 and E2F1 = 0 and CyclinE = 1 and ORC = 1 and Cdc6 = 1 and Pre_RC = 1 and geminin = 0 and Cdc25A = 0 or pRB = 1 and Myc = 1 and E2F1 = 0 and CyclinE = 1 and ORC = 1 and Cdc6 = 1 and Pre_RC = 1 and geminin = 0 and Cdc25A = 1 and CyclinA = 0 or pRB = 1 and Myc = 1 and E2F1 = 1 and CyclinE = 0 and ORC = 1 and Cdc6 = 1 and geminin = 0 or pRB = 1 and Myc = 1 and E2F1 = 1 and CyclinE = 1 and ORC = 1 and Cdc6 = 1 and geminin = 0 and Cdc25A = 0 or pRB = 1 and Myc = 1 and E2F1 = 1 and CyclinE = 1 and ORC = 1 and Cdc6 = 1 and geminin = 0 and Cdc25A = 1 and CyclinA = 0; otherwise 0
   inputs: pRB (inhibits), Myc (activates), E2F1 (activates), CyclinE (inhibits), ORC (activates), Cdc6 (activates), Pre_RC (activates), geminin (inhibits), Cdc25A (inhibits), CyclinA (inhibits)
- Pre_RC: level 1 if ORC = 1 and Cdc6 = 1 and Cdt1 = 1 and Replication = 0 or ORC = 1 and Cdc6 = 1 and Cdt1 = 1 and Replication = 1 and f4N_DNA = 0; otherwise 0
   inputs: ORC (activates), Cdc6 (activates), Cdt1 (activates), Replication (inhibits), f4N_DNA (inhibits)
- geminin: level 1 if E2F1 = 1 and pAPC = 0 and Cdh1 = 0 or E2F1 = 1 and pAPC = 1 and Cdc20 = 0 and Cdh1 = 0; otherwise 0
   inputs: E2F1 (activates), pAPC (inhibits), Cdc20 (inhibits), Cdh1 (inhibits)
- CyclinA_mRNA: level 1 if pRB = 0 and E2F1 = 0 and FoxM1 = 1 and CAD = 0 or pRB = 0 and E2F1 = 1 and CAD = 0 or pRB = 1 and FoxM1 = 1 and CAD = 0; otherwise 0
   inputs: pRB (inhibits), E2F1 (activates), FoxM1 (activates), CAD (inhibits)
- Emi1: level 1 if p21 = 0 and Plk1 = 0 or p21 = 0 and Plk1 = 1 and CyclinB = 0 or p21 = 0 and Plk1 = 1 and CyclinB = 1 and Cdk1 = 0 or p21 = 0 and Plk1 = 1 and CyclinB = 1 and Cdk1 = 1 and U_Kinetochores = 0 and A_Kinetochores = 0 or p21 = 1 and pRB = 0 and Plk1 = 0 or p21 = 1 and pRB = 0 and Plk1 = 1 and CyclinB = 0 or p21 = 1 and pRB = 0 and Plk1 = 1 and CyclinB = 1 and Cdk1 = 0 or p21 = 1 and pRB = 0 and Plk1 = 1 and CyclinB = 1 and Cdk1 = 1 and U_Kinetochores = 0 and A_Kinetochores = 0 or p21 = 1 and pRB = 1 and E2F1 = 1 and Plk1 = 0 or p21 = 1 and pRB = 1 and E2F1 = 1 and Plk1 = 1 and CyclinB = 0 or p21 = 1 and pRB = 1 and E2F1 = 1 and Plk1 = 1 and CyclinB = 1 and Cdk1 = 0 or p21 = 1 and pRB = 1 and E2F1 = 1 and Plk1 = 1 and CyclinB = 1 and Cdk1 = 1 and U_Kinetochores = 0 and A_Kinetochores = 0; otherwise 0
   inputs: p21 (inhibits), pRB (inhibits), E2F1 (activates), Plk1 (inhibits), CyclinB (inhibits), Cdk1 (inhibits), U_Kinetochores (inhibits), A_Kinetochores (inhibits)
- FoxM1: level 1 if YAP = 0 and Myc = 0 and Cdc25A = 0 and Plk1 = 1 and CyclinB = 1 and Cdk1 = 1 or YAP = 0 and Myc = 0 and Cdc25A = 1 and Cdc25B = 0 and Plk1 = 1 and CyclinB = 1 and Cdk1 = 1 or YAP = 0 and Myc = 0 and Cdc25A = 1 and Cdc25B = 1 and Plk1 = 0 and CyclinA = 1 or YAP = 0 and Myc = 0 and Cdc25A = 1 and Cdc25B = 1 and Plk1 = 1 and CyclinA = 0 and CyclinB = 1 and Cdk1 = 1 or YAP = 0 and Myc = 0 and Cdc25A = 1 and Cdc25B = 1 and Plk1 = 1 and CyclinA = 1 or YAP = 0 and Myc = 1 and CyclinE = 0 and Cdc25A = 0 and Plk1 = 1 and CyclinB = 1 and Cdk1 = 1 or YAP = 0 and Myc = 1 and CyclinE = 0 and Cdc25A = 1 and Cdc25B = 0 and Plk1 = 1 and CyclinB = 1 and Cdk1 = 1 or YAP = 0 and Myc = 1 and CyclinE = 0 and Cdc25A = 1 and Cdc25B = 1 and Plk1 = 0 and CyclinA = 1 or YAP = 0 and Myc = 1 and CyclinE = 0 and Cdc25A = 1 and Cdc25B = 1 and Plk1 = 1 and CyclinA = 0 and CyclinB = 1 and Cdk1 = 1 or YAP = 0 and Myc = 1 and CyclinE = 0 and Cdc25A = 1 and Cdc25B = 1 and Plk1 = 1 and CyclinA = 1 or YAP = 0 and Myc = 1 and CyclinE = 1 or YAP = 1 and CyclinE = 0 and Cdc25A = 0 and Plk1 = 1 and CyclinB = 1 and Cdk1 = 1 or YAP = 1 and CyclinE = 0 and Cdc25A = 1 and Cdc25B = 0 and Plk1 = 1 and CyclinB = 1 and Cdk1 = 1 or YAP = 1 and CyclinE = 0 and Cdc25A = 1 and Cdc25B = 1 and Plk1 = 0 and CyclinA = 1 or YAP = 1 and CyclinE = 0 and Cdc25A = 1 and Cdc25B = 1 and Plk1 = 1 and CyclinA = 0 and CyclinB = 1 and Cdk1 = 1 or YAP = 1 and CyclinE = 0 and Cdc25A = 1 and Cdc25B = 1 and Plk1 = 1 and CyclinA = 1 or YAP = 1 and CyclinE = 1; otherwise 0
   inputs: YAP (activates), Myc (activates), CyclinE (activates), Cdc25A (activates), Cdc25B (activates), Plk1 (activates), CyclinA (activates), CyclinB (activates), Cdk1 (activates)
- Cdc25A: level 1 if GSK3 = 0 and pRB = 0 and E2F1 = 0 and CyclinE = 0 and FoxM1 = 1 and CyclinA = 0 and CyclinB = 0 and Cdh1 = 0 and CHK1 = 0 or GSK3 = 0 and pRB = 0 and E2F1 = 0 and CyclinE = 0 and FoxM1 = 1 and CyclinA = 0 and CyclinB = 1 and Cdk1 = 0 and Cdh1 = 0 and CHK1 = 0 or GSK3 = 0 and pRB = 0 and E2F1 = 0 and CyclinE = 0 and FoxM1 = 1 and CyclinA = 0 and CyclinB = 1 and Cdk1 = 1 and Cdh1 = 0 or GSK3 = 0 and pRB = 0 and E2F1 = 0 and CyclinE = 0 and FoxM1 = 1 and CyclinA = 1 and Cdh1 = 0 or GSK3 = 0 and pRB = 0 and E2F1 = 0 and CyclinE = 1 and FoxM1 = 1 and Cdh1 = 0 or GSK3 = 0 and pRB = 0 and E2F1 = 1 and CyclinE = 0 and FoxM1 = 0 and CyclinA = 0 and CyclinB = 0 and Cdh1 = 0 and CHK1 = 0 or GSK3 = 0 and pRB = 0 and E2F1 = 1 and CyclinE = 0 and FoxM1 = 0 and CyclinA = 0 and CyclinB = 1 and Cdk1 = 0 and Cdh1 = 0 and CHK1 = 0 or GSK3 = 0 and pRB = 0 and E2F1 = 1 and CyclinE = 0 and FoxM1 = 0 and CyclinA = 0 and CyclinB = 1 and Cdk1 = 1 and Cdh1 = 0 or GSK3 = 0 and pRB = 0 and E2F1 = 1 and CyclinE = 0 and FoxM1 = 0 and CyclinA = 1 and Cdh1 = 0 or GSK3 = 0 and pRB = 0 and E2F1 = 1 and CyclinE = 0 and FoxM1 = 1 and CyclinA = 0 and CyclinB = 0 and CHK1 = 0 or GSK3 = 0 and pRB = 0 and E2F1 = 1 and CyclinE = 0 and FoxM1 = 1 and CyclinA = 0 and CyclinB = 1 and Cdk1 = 0 and CHK1 = 0 or GSK3 = 0 and pRB = 0 and E2F1 = 1 and CyclinE = 0 and FoxM1 = 1 and CyclinA = 0 and CyclinB = 1 and Cdk1 = 1 or GSK3 = 0 and pRB = 0 and E2F1 = 1 and CyclinE = 0 and FoxM1 = 1 and CyclinA = 1 or GSK3 = 0 and pRB = 0 and E2F1 = 1 and CyclinE = 1 and FoxM1 = 0 and Cdh1 = 0 or GSK3 = 0 and pRB = 0 and E2F1 = 1 and CyclinE = 1 and FoxM1 = 1 or GSK3 = 0 and pRB = 1 and CyclinE = 0 and FoxM1 = 1 and CyclinA = 0 and CyclinB = 0 and Cdh1 = 0 and CHK1 = 0 or GSK3 = 0 and pRB = 1 and CyclinE = 0 and FoxM1 = 1 and CyclinA = 0 and CyclinB = 1 and Cdk1 = 0 and Cdh1 = 0 and CHK1 = 0 or GSK3 = 0 and pRB = 1 and CyclinE = 0 and FoxM1 = 1 and CyclinA = 0 and CyclinB = 1 and Cdk1 = 1 and Cdh1 = 0 or GSK3 = 0 and pRB = 1 and CyclinE = 0 and FoxM1 = 1 and CyclinA = 1 and Cdh1 = 0 or GSK3 = 0 and pRB = 1 and CyclinE = 1 and FoxM1 = 1 and Cdh1 = 0 or GSK3 = 1 and pRB = 0 and E2F1 = 0 and CyclinE = 0 and FoxM1 = 1 and CyclinA = 0 and CyclinB = 1 and Cdk1 = 1 and Cdh1 = 0 or GSK3 = 1 and pRB = 0 and E2F1 = 0 and CyclinE = 0 and FoxM1 = 1 and CyclinA = 1 and Cdh1 = 0 or GSK3 = 1 and pRB = 0 and E2F1 = 0 and CyclinE = 1 and FoxM1 = 1 and Cdh1 = 0 or GSK3 = 1 and pRB = 0 and E2F1 = 1 and CyclinE = 0 and FoxM1 = 0 and CyclinA = 0 and CyclinB = 1 and Cdk1 = 1 and Cdh1 = 0 or GSK3 = 1 and pRB = 0 and E2F1 = 1 and CyclinE = 0 and FoxM1 = 0 and CyclinA = 1 and Cdh1 = 0 or GSK3 = 1 and pRB = 0 and E2F1 = 1 and CyclinE = 0 and FoxM1 = 1 and CyclinA = 0 and CyclinB = 1 and Cdk1 = 1 or GSK3 = 1 and pRB = 0 and E2F1 = 1 and CyclinE = 0 and FoxM1 = 1 and CyclinA = 1 or GSK3 = 1 and pRB = 0 and E2F1 = 1 and CyclinE = 1 and FoxM1 = 0 and Cdh1 = 0 or GSK3 = 1 and pRB = 0 and E2F1 = 1 and CyclinE = 1 and FoxM1 = 1 or GSK3 = 1 and pRB = 1 and CyclinE = 0 and FoxM1 = 1 and CyclinA = 0 and CyclinB = 1 and Cdk1 = 1 and Cdh1 = 0 or GSK3 = 1 and pRB = 1 and CyclinE = 0 and FoxM1 = 1 and CyclinA = 1 and Cdh1 = 0 or GSK3 = 1 and pRB = 1 and CyclinE = 1 and FoxM1 = 1 and Cdh1 = 0; otherwise 0
   inputs: GSK3 (inhibits), pRB (inhibits), E2F1 (activates), CyclinE (activates), FoxM1 (activates), CyclinA (activates), CyclinB (activates), Cdk1 (activates), Cdh1 (inhibits), CHK1 (inhibits)